Endosperm, seed
Arabidopsis_thaliana, GreenCells

Tissue: seed

Published markers (19):
- AT1G09090: RBOHB; PCMDB
- AT1G53580: GLY3; PCMDB
- AT1G55600: WRKY10; PCMDB
- AT1G62340: ALE1; PCMDB
- AT1G65330: PHE1; PCMDB
- AT1G65740: UCL1; PCMDB
- AT1G78390: NCED9; PCMDB
- AT2G41630: TFIIB; PCMDB
- AT2G44190: EDE1; PCMDB
- AT2G47430: CKI1; PCMDB
- AT3G19700: IKU2; PCMDB
- AT3G26744: ICE1; PCMDB
- AT4G11940: AT4G11940; PCMDB
- AT4G18650: AT4G18650; PCMDB
- AT4G25350: SHB1; PCMDB
- AT5G21140: emb1379; PCMDB
- AT5G26650: AGL36; PCMDB
- AT5G45830: DOG1; PCMDB
- AT5G49190: SUS2; PCMDB
